Metabolic engineering of Corynebacterium glutamicum for producing branched chain amino acids
Metabolic engineering of Corynebacterium glutamicum for producing branched chain amino acids. Shengzhu Yu, et al. Microb Cell Fact. 2021;20:230. PMC8709942, F3

Biosynthetic pathways of BCAAs derivatives in C. glutamicum. The blue areas represent derivatives related to the l-isoleucine metabolic pathway, the green areas represent derivatives related to the l-valine metabolic pathway, and the pink areas represent derivatives related to the l-leucine metabolic pathway. ADH: alcohol dehydrogenase; PDH: pyruvate dehydrogenase; ACAT: Acetyl-CoA acetyltransferase; PhaB: acetoacetyl-CoA reductase; PhaC: poly(3-hydroxybutyrate) polymerase; PHBV: Poly(3-hydroxybutyrate-co-3-hydroxyvalerate); KDC: keto acid decarboxylase; IDO: isoleucine dioxygenase; ALDC: acetolactatedecarboxylase; sADH, secondary alcohol dehydrogenase

Automatic matches of the figure's words to Homo sapiens gene names (unchecked): IDO1, AVP, ADH1A, ADH1B, ADH1C, ADH4, ADH5, ADH6, ADH7, ADHFE1, GNAS, BEX3, DECR1, ACACA, GPR3
